Reaction: ATP + D-myo-Inositol 1,4,5-trisphosphate <-> ADP + 1D-myo-Inositol 1,3,4,5-tetrakisphosphate (SABIO-RK)

Rattus norvegicus: inositol-trisphosphate 3-kinase (EC 2.7.1.127), Itpkc (Q80ZG2). Source: Rat inositol 1,4,5-trisphosphate 3-kinase C is enzymatically specialized for basal cellular inositol trisphosphate phosphorylation and shuttles actively between nucleus and cytoplasm (PMID 12649294).
  - ATP + D-myo-Inositol 1,4,5-trisphosphate => 1D-myo-Inositol 1,3,4,5-tetrakisphosphate + ADP; tissue tongue epithelium; recombinant; pH 7.5, 30 °C; concentration(D-myo-Inositol 1,4,5-trisphosphate) 5e-06 M, Km(ATP) 3.3e-05 M
  - D-myo-Inositol 1,4,5-trisphosphate + ATP => 1D-myo-Inositol 1,3,4,5-tetrakisphosphate + ADP; tissue tongue epithelium; activated by Calmodulin; cofactor Ca2+; recombinant; pH 7.5, 30 °C; Km(ATP) 5.2e-05 M, concentration(D-myo-Inositol 1,4,5-trisphosphate) 5e-06 M, concentration(Calmodulin) 1e-07 M, concentration(Ca2+) 2e-05 M
  - ATP + D-myo-Inositol 1,4,5-trisphosphate => ADP + 1D-myo-Inositol 1,3,4,5-tetrakisphosphate; tissue tongue epithelium; activated by Calmodulin; cofactor Ca2+; rate law Noncompetitive with substrate inhibition; recombinant; pH 7.5, 30 °C; concentration(Ca2+) 2e-05 M, Ki(D-myo-Inositol 1,4,5-trisphosphate) 3.79e-06 M, concentration(Calmodulin) 1e-07 M, Km(D-myo-Inositol 1,4,5-trisphosphate) 1.9e-07 M, concentration(D-myo-Inositol 1,4,5-trisphosphate) 0 to 1e-05 M, Vmax 0.0003153 katal g^-1, concentration(ATP) 0.0005 M, Vmax 0.000287 katal g^-1
  - D-myo-Inositol 1,4,5-trisphosphate + ATP => 1D-myo-Inositol 1,3,4,5-tetrakisphosphate + ADP; tissue tongue epithelium; rate law Noncompetitive with substrate inhibition; recombinant; pH 7.5, 30 °C; Km(D-myo-Inositol 1,4,5-trisphosphate) 2.7e-07 M, Vmax 0.000164 katal g^-1, concentration(D-myo-Inositol 1,4,5-trisphosphate) 0 to 1e-05 M, concentration(ATP) 0.0005 M, Ki(D-myo-Inositol 1,4,5-trisphosphate) 7.2e-07 M, Vmax 0.0001585 katal g^-1
  - D-myo-Inositol 1,4,5-trisphosphate + ATP => ADP + 1D-myo-Inositol 1,3,4,5-tetrakisphosphate; tissue tongue epithelium; activated by Calmodulin; cofactor Ca2+; rate law Ordered Bi Bi with dead-end substrate inhibition; recombinant; pH 7.5, 30 °C; concentration(Calmodulin) 1e-07 M, Km(ATP) 7e-05 M, concentration(ATP) 0.0005 M, Km(D-myo-Inositol 1,4,5-trisphosphate) 1.6e-07 M, Ki(D-myo-Inositol 1,4,5-trisphosphate) 3.3e-07 M, Vmax 0.0002967 katal g^-1, concentration(Ca2+) 2e-05 M, Ki(D-myo-Inositol 1,4,5-trisphosphate) 2.4e-07 M, concentration(D-myo-Inositol 1,4,5-trisphosphate) 0 to 1e-05 M
  - ATP + D-myo-Inositol 1,4,5-trisphosphate => ADP + 1D-myo-Inositol 1,3,4,5-tetrakisphosphate; tissue tongue epithelium; rate law Ordered Bi Bi with dead-end substrate inhibition; recombinant; pH 7.5, 30 °C; Ki(D-myo-Inositol 1,4,5-trisphosphate) 2.4e-07 M, Ki(D-myo-Inositol 1,4,5-trisphosphate) 9e-08 M, concentration(D-myo-Inositol 1,4,5-trisphosphate) 0 to 1e-05 M, Km(D-myo-Inositol 1,4,5-trisphosphate) 1.5e-07 M, concentration(ATP) 0.0005 M, Km(ATP) 7e-05 M, Vmax 7.233e-05 katal g^-1
  - D-myo-Inositol 1,4,5-trisphosphate + ATP => ADP + 1D-myo-Inositol 1,3,4,5-tetrakisphosphate; tissue tongue epithelium; activated by Calmodulin; cofactor Ca2+; Vmax 1.483e-05 mol s^-1 g^-1, concentration(ATP) 0.0005 M, concentration(D-myo-Inositol 1,4,5-trisphosphate) 5e-06 M, concentration(Calmodulin) 0 to 2e-07 M, Kd(Calmodulin) 9.38e-09 M, Vmax 0.000149 mol s^-1 g^-1, concentration(Ca2+) 2e-05 M
  - D-myo-Inositol 1,4,5-trisphosphate + ATP => 1D-myo-Inositol 1,3,4,5-tetrakisphosphate + ADP; tissue tongue epithelium; recombinant; pH 7.5, 30 °C; Vmax 4.167e-05 to 5e-05 katal g^-1, concentration(D-myo-Inositol 1,4,5-trisphosphate) 3e-07 to 5e-07 M, Km(D-myo-Inositol 1,4,5-trisphosphate) 2.1e-07 ± 6e-08 M, concentration(ATP) 0.0005 M
  - D-myo-Inositol 1,4,5-trisphosphate + ATP => ADP + 1D-myo-Inositol 1,3,4,5-tetrakisphosphate; tissue tongue epithelium; activated by Calmodulin; cofactor Ca2+; recombinant; pH 7.5, 30 °C; Vmax 0.0002 katal g^-1, Km(D-myo-Inositol 1,4,5-trisphosphate) 1.8e-07 M, concentration(Calmodulin) 1e-07 M, concentration(Ca2+) 2e-05 M, concentration(ATP) 0.0005 M, concentration(D-myo-Inositol 1,4,5-trisphosphate) 3e-07 to 5e-07 M
  - ATP + D-myo-Inositol 1,4,5-trisphosphate => ADP + 1D-myo-Inositol 1,3,4,5-tetrakisphosphate; tissue tongue epithelium; Vmax 3.067e-05 katal g^-1, Vmax 5.15e-05 katal g^-1, concentration(D-myo-Inositol 1,4,5-trisphosphate) 1e-06 M, Kd(1D-myo-Inositol 1,3,4,5-tetrakisphosphate) 5.2e-10 M, concentration(ATP) 0.0005 M, concentration(1D-myo-Inositol 1,3,4,5-tetrakisphosphate) 0 to 2e-05 M
  - D-myo-Inositol 1,4,5-trisphosphate + ATP => ADP + 1D-myo-Inositol 1,3,4,5-tetrakisphosphate; tissue tongue epithelium; Kd(1D-myo-Inositol 1,3,4,5-tetrakisphosphate) 4.18e-06 M, concentration(ATP) 0.0005 M, concentration(D-myo-Inositol 1,4,5-trisphosphate) 1e-06 M, concentration(1D-myo-Inositol 1,3,4,5-tetrakisphosphate) 0 to 6.5e-06 M, Vmax 8.334e-05 katal g^-1, Vmax 0.0001735 katal g^-1
  - D-myo-Inositol 1,4,5-trisphosphate + ATP => ADP + 1D-myo-Inositol 1,3,4,5-tetrakisphosphate; tissue tongue epithelium; rate law Michaelis-Menten; recombinant; pH 7.5, 30 °C; concentration(D-myo-Inositol 1,4,5-trisphosphate) 1e-06 to 3.5e-05 M, Km(D-myo-Inositol 1,4,5-trisphosphate) 2.2e-06 ± 3e-07 M, concentration(ATP) 0.0005 M, Vmax 0.0005167 ± 2.5e-05 katal g^-1
  - D-myo-Inositol 1,4,5-trisphosphate + ATP => ADP + 1D-myo-Inositol 1,3,4,5-tetrakisphosphate; tissue tongue epithelium; rate law Competitive product inhibition; recombinant; pH 7.5, 30 °C; Ki(1D-myo-Inositol 1,3,4,5-tetrakisphosphate) 4.3e-06 ± 6e-07 M, Km(D-myo-Inositol 1,4,5-trisphosphate) 2.2e-06 ± 3e-07 M, concentration(D-myo-Inositol 1,4,5-trisphosphate) 1e-06 to 3.5e-05 M, concentration(1D-myo-Inositol 1,3,4,5-tetrakisphosphate) 0 to 6.5e-06 M, concentration(ATP) 0.0005 M, Vmax 0.0005167 ± 2.5e-05 katal g^-1